Organism: Serratia proteamaculans 568
Source: RegPrecise 3
Regulator type: RNA regulatory element
Size: 1 genes in 1 operons
Method: comparative genomics reconstruction; positions are relative to the first gene's start codon

Regulated operons:
Operon rpsO
  Element: TGGGTTGCTGAATTA... at -59 (score 105)
  rpsO (Spro_0492): SSU ribosomal protein S15p (S13e)

Regulon: S15 regulon
Biological process: Ribosome biogenesis
Regulator family: RF00114
Regulog: S15 - Enterobacteriales
